Pathway: peptidoglycan biosynthesis
Organism: Rhizobium etli (strain ATCC 51251 / DSM 11541 / JCM 21823 / NBRC 15573 / CFN 42)

Class: Cell wall biogenesis

Member: Phospho-N-acetylmuramoyl-pentapeptide-transferase, gene mraY (RHE_CH02850), UniProt Q2K6B8, EC 2.7.8.13
  UDP-N-acetyl-alpha-D-muramoyl-L-alanyl-gamma-D-glutamyl-meso-2,6-diaminopimeloyl-D-alanyl-D-alanine + di-trans,octa-cis-undecaprenyl phosphate = di-trans,octa-cis-undecaprenyl diphospho-N-acetyl-alpha-D-muramoyl-L-alanyl-D-glutamyl-meso-2,6-diaminopimeloyl-D-alanyl-D-alanine + UMP [RHEA:28386]
  Cofactors: Mg(2+)
  Location: Cell inner membrane; Multi-pass membrane protein
  Function: Catalyzes the initial step of the lipid cycle reactions in the biosynthesis of the cell wall peptidoglycan: transfers peptidoglycan precursor phospho-MurNAc-pentapeptide from UDP-MurNAc-pentapeptide onto the lipid carrier undecaprenyl phosphate, yielding undecaprenyl-pyrophosphoryl-MurNAc-pentapeptide, known as lipid I.
  Evidence for the pathway: by sequence model
Member: Biosynthetic peptidoglycan transglycosylase, gene mtgA (RHE_CH04012), UniProt Q2K330, EC 2.4.99.28
  [GlcNAc-(1->4)-Mur2Ac(oyl-L-Ala-gamma-D-Glu-L-Lys-D-Ala-D-Ala)](n)-di-trans,octa-cis-undecaprenyl diphosphate + beta-D-GlcNAc-(1->4)-Mur2Ac(oyl-L-Ala-gamma-D-Glu-L-Lys-D-Ala-D-Ala)-di-trans,octa-cis-undecaprenyl diphosphate = [GlcNAc-(1->4)-Mur2Ac(oyl-L-Ala-gamma-D-Glu-L-Lys-D-Ala-D-Ala)](n+1)-di-trans,octa-cis-undecaprenyl diphosphate + di-trans,octa-cis-undecaprenyl diphosphate + H(+) [RHEA:23708]
  Location: Cell inner membrane; Single-pass membrane protein
  Function: Peptidoglycan polymerase that catalyzes glycan chain elongation from lipid-linked precursors.
  Evidence for the pathway: by sequence model
Member: UDP-N-acetylglucosamine 1-carboxyvinyltransferase, gene murA (RHE_CH00579), UniProt Q2KCP0, EC 2.5.1.7
  phosphoenolpyruvate + UDP-N-acetyl-alpha-D-glucosamine = UDP-N-acetyl-3-O-(1-carboxyvinyl)-alpha-D-glucosamine + phosphate [RHEA:18681]
  Location: Cytoplasm
  Evidence for the pathway: by sequence model
Member: UDP-N-acetylenolpyruvoylglucosamine reductase, gene murB (RHE_CH02845), UniProt Q2K6C3, EC 1.3.1.98
  UDP-N-acetyl-alpha-D-muramate + NADP(+) = UDP-N-acetyl-3-O-(1-carboxyvinyl)-alpha-D-glucosamine + NADPH + H(+) [RHEA:12248]
  Cofactors: FAD
  Location: Cytoplasm
  Function: Cell wall formation.
  Evidence for the pathway: by sequence model
Member: UDP-N-acetylmuramate--L-alanine ligase, gene murC (RHE_CH02846), UniProt Q2K6C2, EC 6.3.2.8
  UDP-N-acetyl-alpha-D-muramate + L-alanine + ATP = UDP-N-acetyl-alpha-D-muramoyl-L-alanine + ADP + phosphate + H(+) [RHEA:23372]
  Location: Cytoplasm
  Function: Cell wall formation.
  Evidence for the pathway: by sequence model
Member: UDP-N-acetylmuramoylalanine--D-glutamate ligase, gene murD (RHE_CH02849), UniProt Q2K6B9, EC 6.3.2.9
  UDP-N-acetyl-alpha-D-muramoyl-L-alanine + D-glutamate + ATP = UDP-N-acetyl-alpha-D-muramoyl-L-alanyl-D-glutamate + ADP + phosphate + H(+) [RHEA:16429]
  Location: Cytoplasm
  Evidence for the pathway: by sequence model
Member: UDP-N-acetylglucosamine--N-acetylmuramyl-(pentapeptide) pyrophosphoryl-undecaprenol N-acetylglucosamine transferase, gene murG (RHE_CH02847), UniProt Q2K6C1, EC 2.4.1.227
  di-trans,octa-cis-undecaprenyl diphospho-N-acetyl-alpha-D-muramoyl-L-alanyl-D-glutamyl-meso-2,6-diaminopimeloyl-D-alanyl-D-alanine + UDP-N-acetyl-alpha-D-glucosamine = di-trans,octa-cis-undecaprenyl diphospho-[N-acetyl-alpha-D-glucosaminyl-(1->4)]-N-acetyl-alpha-D-muramoyl-L-alanyl-D-glutamyl-meso-2,6-diaminopimeloyl-D-alanyl-D-alanine + UDP + H(+) [RHEA:31227]
  Location: Cell inner membrane; Peripheral membrane protein; Cytoplasmic side
  Evidence for the pathway: by sequence model
